Ortholog: CUG-BP- and ETR3-like factor
KEGG ortholog K13207
Symbol: CUGBP, BRUNOL, CELF

## Diseases
* Early infantile epileptic encephalopathy (H00606)

## Functional classification
* KEGG Orthology (KO) > Brite Hierarchies > Protein families: genetic information processing > Spliceosome
* Spliceosome > Other splicing related proteins > Spliceosome associated proteins (SAPs) > Other SAPs

## Genes in model organisms
* Homo sapiens (human): CELF1, CELF2, CELF3, CELF4, CELF6, CELF5
* Mus musculus (house mouse): Celf4, Celf1, Celf2, Celf5, Celf6, Celf3
* Drosophila melanogaster (fruit fly): bru2, bru3
* Caenorhabditis elegans (nematode): unc-75, etr-1
* Arabidopsis thaliana (thale cress): AT1G03457, RBP-DR1
* Rattus norvegicus (rat): Celf2, Celf6, Celf4, Celf5, Celf1, Celf3
* Danio rerio (zebrafish): celf3b, 141378996, celf2, celf4, celf5a, celf3a, celf1, celf6
* Oryza sativa japonica (Japanese rice): 4326538, 4338600, 4344194

## References
* Ladd AN et al. The CELF family of RNA binding proteins is implicated in cell-specific and developmentally regulated alternative splicing. Mol Cell Biol 21:1285-96 (2001) doi:10.1128/MCB.21.4.1285-1296.2001
* Moraes KC et al. CUG-BP binds to RNA substrates and recruits PARN deadenylase. RNA 12:1084-91 (2006) doi:10.1261/rna.59606
